Pathway figure: Melanin biosynthetic pathway of the rice blast fungus P
Paper: Secondary Metabolites of the Rice Blast Fungus Pyricularia oryzae: Biosynthesis and Biological Function. Takayuki Motoyama. Int J Mol Sci. 2020 Nov;21(22):8698. PMC7698770, Figure 2
Automatic matches of the figure's words to Homo sapiens gene names (unchecked): MBIP, SDHB

Caption: Melanin biosynthetic pathway of the rice blast fungus P. oryzae.
